positive regulation of phosphatidylinositol 3-kinase/protein kinase B signal transduction by SLC9D1. (Human)
GO-CAM causal activity model. Organism: Homo sapiens.
Gene products: AKT1, IGF1, SLC9D1

Steps, upstream to downstream:
1. growth factor activity, enabled by IGF1 [PMID 9722506]
   occurs in: extracellular region [PMID 17119061]
   part of: positive regulation of phosphatidylinositol 3-kinase/protein kinase B signal transduction [PMID 40285646]
   indirectly positively regulates (+) step 2 (SLC9D1 protein-membrane adaptor activity) [PMID 9722506]
2. protein-membrane adaptor activity, enabled by SLC9D1 [PMID 40285646]
   input: AKT1 [PMID 40285646]
   occurs in: plasma membrane [PMID 40285646]
   part of: positive regulation of phosphatidylinositol 3-kinase/protein kinase B signal transduction [PMID 40285646]
   directly positively regulates (+) step 3 (AKT1 protein serine/threonine kinase activity) [PMID 40285646]
3. protein serine/threonine kinase activity, enabled by AKT1 [PMID 30504268]
   occurs in: plasma membrane [PMID 40285646]
   part of: positive regulation of phosphatidylinositol 3-kinase/protein kinase B signal transduction [PMID 40285646]